MNXR131839: cathepsin H

Reaction: H-Arg-7-amino-4-methylcoumarin + H2O = coumarin 120 + arginine
Not balanced or not checked.
EC numbers: 3.4.22.16 (cathepsin H)

The same reaction in each source database:
- SABIO-RK 13201: H2O + H-Arg-7-amino-4-methylcoumarin = Arginine + NH2Mec
